RELA (v-rel reticuloendotheliosis viral oncogene homolog A (avian))
Signalling relations curated in SPIKE. Organism: Homo sapiens.

Member of: NFkB (complex); INfkB COMPLEX (complex); NFkB Complex (complex); NFkB_sub_II (family)
Upstream: IKBKE activates (+) RELA by phosphorylation [Renner 2010, PMID 20188669]
Upstream: NKRF inhibits (-) RELA [Nourbakhsh 1999, PMID 10562553]
Upstream: TWIST1 inhibits (-) RELA [Sosic 2003, PMID 12553906]
Upstream: DVL inhibits (-) RELA by physical interaction [Deng 2010, PMID 20628365]
Upstream: MAP3K14 activates (+) RELA by phosphorylation [Wittwer 2008, PMID 18439422]
Upstream: IKBKB activates (+) RELA by phosphorylation [Sakurai 2003, PMID 12842894]
Upstream: RPS6KA5 activates (+) RELA by phosphorylation [Vermeulen 2003, PMID 12628924]
Upstream: CHUK activates (+) RELA by phosphorylation [Sakurai 1999, PMID 10521409]
Upstream: PRKCZ activates (+) RELA by phosphorylation [Duran 2003, PMID 12881425]
Upstream: PRKACA activates (+) RELA by phosphorylation [Zhong 1997, PMID 9150141]
Upstream: TBK1 activates (+) RELA by phosphorylation [Fujita 2003, PMID 14560022]
Upstream: IKBKB regulates (effect not stated) RELA by phosphorylation [Schwabe 2005, PMID 16046471]
Upstream: E2F1 activates (+) the regulation of EGR1 by NFkB Complex by transcription regulation, acting on RELA [Zheng 2009, PMID 19276347]
Upstream: COMMD1 ubiquitin ligase inhibits (-) RELA by ubiquitination [Maine 2007, PMID 17183367]
Upstream: HDAC3 inhibits (-) RELA by deacetylation [Chen Lf 2001, PMID 11533489]
Upstream: PKA (PRKA) activates (+) RELA by phosphorylation [Zhong 1998, PMID 9660950]
Upstream: STAT3 activates (+) RELA by physical interaction [Chen 2008, PMID 18448488]
Downstream: RELA inhibits (-) PTEN by indirect [Vasudevan 2004, PMID 14729949]
Downstream: RELA inhibits (-) the regulation of NFE2L2 by CREBBP by physical interaction, acting on CREBBP [Liu 2008, PMID 18241676]
Interacts with: TLE1 (IP) [PMID 16189514]; CALM3 (IP) [PMID 14743216]; TBP (IP) [PMID 16713569]; TCP1 (Y2H) [PMID 14743216, 17145710]; REL (Y2H) [PMID 8152812, 14743216, 17145710]; NFKB2 (Y2H) [PMID 8152812, 14743216, 17145710]; TWIST1 [PMID 12553906]; TUBA3C (Y2H) [PMID 14743216, 17145710]; HSP90AB1 (IP) [PMID 14743216]; ATP5F1A (Y2H) [PMID 14743216, 17145710]; TP53BP2 (IP) [PMID 16713569]; RPS6KA5 (Y2H) [PMID 12628924, 17145710]; TRIP4 (IP) [PMID 16189514]; SNAI1 [PMID 19411070]; RPL23 (Y2H) [PMID 14743216, 17145710]; FUS (IP) [PMID 16713569]; EPRS1 (Y2H) [PMID 14743216, 17145710]; H1-2 (Y2H) [PMID 14743216, 17145710]; SOCS1 [PMID 17183367]; CHUK (Y2H) [PMID 8246997, 12842894, 17145710]; TAF1 (IP) [PMID 16713569]; STAT6 [PMID 9584180]; STAT3 (IP) [PMID 16713569, 19345327]; PIAS3 (IP) [PMID 15140884, 16189514]; KCTD12 (Y2H) [PMID 14743216, 17145710]
Interacts with: HAX1 (Y2H) [PMID 14743216, 17145710]; NFKB1 (Y2H) [PMID 10498867, 14743216, 17145710]; FOS (IP) [PMID 16189514]; HSPA8 (Y2H) [PMID 14743216, 17145710]; SFPQ (Y2H) [PMID 14743216, 17145710]; CLTC (Y2H) [PMID 14743216, 17145710]; HMGB1 (IP) [PMID 16189514]; HSP90AA1 (Y2H) [PMID 14743216, 17145710]; IQGAP2 (Y2H) [PMID 14743216, 17145710]; ALK (Y2H) [PMID 17145710]; AR (IP) [PMID 16713569]; PYCR2 (Y2H) [PMID 14743216, 17145710]; GOLM1 (Y2H) [PMID 16169070]; HSPA5 (Y2H) [PMID 14743216, 17145710]; UBR5 (Y2H) [PMID 14743216, 17145710]; ITGB3BP (IP) [PMID 16189514]; CSNK2A1 [PMID 10938077]; AIFM1 (Y2H) [PMID 14743216, 17145710]; HNRNPM (IP) [PMID 14743216]; CCAR2 (Y2H) [PMID 14743216, 17145710]; IRF2 (IP) [PMID 16189514]; TUBB2B (Y2H) [PMID 14743216, 17145710]; TNIP2 (Y2H) [PMID 14743216, 17145710]; PHB1 (Y2H) [PMID 14743216, 17145710]; NCOA3 (IP) [PMID 16456540]
Interacts with: LARS1 (Y2H) [PMID 14743216, 17145710]; DNAJA1 (Y2H) [PMID 14743216, 17145710]; CACNB3 (Y2H) [PMID 16525042]; NOTCH1 (IP) [PMID 16713569]; GCN1 (Y2H) [PMID 14743216, 17145710]; ETHE1 (IP) [PMID 16189514]; PHB2 (Y2H) [PMID 14743216, 17145710]; BRCA1 (IP) [PMID 16713569]; IKBKB [PMID 10521409]; JUN (IP) [PMID 16713569]; MYH10 (Y2H) [PMID 14743216, 17145710]; CREBBP (IP) [PMID 12881425, 16713569, 18241676]; PARP1 (Y2H) [PMID 14743216, 17145710]; ACTB (Y2H) [PMID 17145710]; TLE5 (IP) [PMID 10660609, 16713569]; HNRNPU (Y2H) [PMID 14743216, 17145710]; RELA (IP) [PMID 8246997, 14743216]; RELA (IP) [PMID 8246997, 14743216]; RELB (Y2H) [PMID 14743216, 17145710]; TUBB (IP) [PMID 14743216]; EFTUD2 (Y2H) [PMID 14743216, 17145710]; PML (IP) [PMID 12540841, 16713569]; MARS1 (Y2H) [PMID 14743216, 17145710]; USF2 (Y2H) [PMID 20936779]; UBC (IP) [PMID 14743216]
Interacts with: DHX9 (Y2H) [PMID 14743216, 15355351, 17145710]; EP300 (IP) [PMID 11533489, 16713569]; TUBA1A (IP) [PMID 14743216]; PCNA (Y2H) [PMID 14743216, 17145710]; HSPH1 (Y2H) [PMID 14743216, 17145710]; RNF25 (IP) [PMID 12748188, 16189514]; IRS4 (Y2H) [PMID 14743216, 17145710]; HDAC3 (IP) [PMID 11533489, 16189514]; NCF1 [PMID 12618429]; CTBP2 (IP) [PMID 16713569]; NCOR2 [PMID 12589049]; NFKBIA (Y2H) [PMID 10391945, 10498867, 14743216, 17145710]; PAG1 [PMID 16291753]; CCT4 (Y2H) [PMID 14743216, 17145710]; RUVBL2 (Y2H) [PMID 14743216, 17145710]; VIM (Y2H) [PMID 14743216, 17145710]; HSPA9 (Y2H) [PMID 14743216, 17145710]; NPM1 (IP) [PMID 14743216]; HSPA1A (Y2H) [PMID 14743216, 17145710]; AATF (Y2H) [PMID 17145710, 17157788]; CAD (Y2H) [PMID 14743216, 17145710]; LGALS3BP (Y2H) [PMID 14743216, 17145710]; RUVBL1 (Y2H) [PMID 14743216, 17145710]; PPP4C (IP) [PMID 16189514]; TIMM50 (IP) [PMID 14743216]
Interacts with: KAT2A (IP) [PMID 19339690]; PDCD11 (Y2H) [PMID 14624448, 17145710]; STON2 [PMID 11454741]; CAMK4 (IP) [PMID 16189514]; MYC (IP) [PMID 16713569]; BTRC (IP) [PMID 16189514]; NUCLEOLIN (Y2H) [PMID 14743216, 17145710]; PRKDC (Y2H) [PMID 14743216, 17145710]; EEF1A2 (Y2H) [PMID 14743216, 17145710]; TUBB4A (IP) [PMID 14743216]; PRKACA [PMID 9150141]; ACTN4 [PMID 18215660]; ING4 (IP) [PMID 16189514]; NKRF (IP) [PMID 10562553]; AKAP8 [PMID 14743216]; BAG2 (Y2H) [PMID 14743216, 17145710]; ZDHHC17 [PMID 15603740]; NR3C1 (IP) [PMID 16713569]; NFKBIE (Y2H) [PMID 9315679, 14743216, 17145710]; FBL (Y2H) [PMID 14743216, 17145710]; KAT2B [PMID 11931769]; HDAC1 (IP) [PMID 11931769, 16713569]; ATF3 (Y2H) [PMID 17145710]; KPNA2 (IP) [PMID 16713569]; COMMD1 [PMID 14685242]
Interacts with: SLC25A6 (Y2H) [PMID 14743216, 17145710]; MATR3 (Y2H) [PMID 14743216, 17145710]; AKAP8L (Y2H) [PMID 14743216, 17145710]; SLC25A5 (Y2H) [PMID 14743216, 17145710]; GTF2B [PMID 15013781]; POU2F1 (IP) [PMID 16189514]; KPNA3 (Y2H) [PMID 14743216, 17145710]; MEN1 (IP) [PMID 11526476, 16713569]; FAF1 [PMID 10848577]; PPARA (IP) [PMID 16189514]; NFKBIB (IP) [PMID 8816457, 9135156, 10498867, 14743216, 16189514]; MRPL12 (Y2H) [PMID 14743216, 17145710]; DDX21 (Y2H) [PMID 14743216, 17145710]; HSPA1L (Y2H) [PMID 14743216, 17145710]; SIRT6 (IP) [PMID 19135889]; PRKCZ (IP) [PMID 12881425, 16189514]; CDK5RAP3 (IP) [PMID 17785205]; MTDH (IP) [PMID 18316612]; ILF2 (Y2H) [PMID 14743216, 17145710]; ACTG1 (IP) [PMID 14743216]; DNAJA3 (Y2H) [PMID 14743216, 17145710]; RPS16 (Y2H) [PMID 14743216, 17145710]; MAP3K8 (Y2H) [PMID 9950430, 14743216, 17145710]; RPS13 (Y2H) [PMID 14743216, 17145710]; RPS14 (Y2H) [PMID 14743216, 17145710]
Interacts with: RPS3 (Y2H) [PMID 14743216, 17145710]; CCT8 (Y2H) [PMID 14743216, 17145710]; OGT (IP) [PMID 17882263]; RPL27 (Y2H) [PMID 14743216, 17145710]; RPL7 (Y2H) [PMID 17145710]; RPL18 (Y2H) [PMID 14743216, 17145710]